UDP-3-O-acyl-N-acetylglucosamine deacetylase (lpxC, UniProt Q02H34)

Organism: Pseudomonas aeruginosa UCBPP-PA14
EC: 3.5.1.108

Function:
Catalyzes the hydrolysis of UDP-3-O-myristoyl-N-acetylglucosamine to form UDP-3-O-myristoylglucosamine and acetate, the committed step in lipid A biosynthesis.

Reactions catalysed:
UDP-3-O-[(3R)-3-hydroxymyristoyl]-N-acetyl-α-D-glucosamine + Water => Acetic acid + UDP-3-O-(3-hydroxymyristoyl)-α-D-glucosamine